rarga, retinoic acid receptor gamma a (Danio rerio)

Lipid-related gene in the LIPID MAPS Proteome Database (LMP011481). Gene ID 30606. UniProt Q91392.

Synonyms: rarg; NR1B3; rarg2; wu:fb01e02; wu:fb01f03; wu:fc35a09; etID33387.23; etID309710.23
Alternate names: retinoic acid receptor gamma-A; NR1B3-A; RAR gamma; RARgamma-A; zRAR gamma; RAR-gamma-2; RAR-gamma-A; zRAR-gamma-2; retinoic acid receptor gamma-2; nuclear receptor subfamily 1 group B member 3-A
Function: Receptor for retinoic acid. Retinoic acid receptors bind as heterodimers to their target response elements in response to their ligands, all-trans or 9-cis retinoic acid, and regulate gene expression in various biological processes. The rar/rxr heterodimers bind to the retinoic acid response elements (RARE) composed of tandem 5'-AGGTCA-3' sites known as DR1-DR5 (By similarity). Required for hindbrain development and for the development of pharyngeal arches. {ECO:0000250, ECO:0000269 PubMed:18929555}.
Induction: By retinoic acid, in embryonic anterior brain and eye. {ECO:0000269 PubMed:18929555, ECO:0000269 PubMed:7918098}.
Similarity: Belongs to the nuclear hormone receptor family. NR1 subfamily. {ECO:0000305}.
Similarity: Contains 1 nuclear receptor DNA-binding domain. {ECO:0000255 PROSITE-ProRule:PRU00407}.
Subcellular Location: Nucleus {ECO:0000255 PROSITE- ProRule:PRU00407}.
Subunit: Heterodimer; with an rxr molecule. Binds DNA preferentially as a rar/rxr heterodimer. {ECO:0000250}.
Reactome pathways: Nuclear Receptor transcription pathway
GO function: DNA binding (IDA); retinoic acid receptor activity (IEA); sequence-specific DNA binding (IEA); steroid hormone receptor activity (IEA); zinc ion binding (IEA)
GO process: pharyngeal system development (IDA)
GO component: nucleus (IEA)
Domains: Nuclear hormone receptor, ligand-binding; Nuclear hormone receptor, ligand-binding, core; Retinoic acid receptor; Steroid hormone receptor; Zinc finger, NHR/GATA-type; Zinc finger, nuclear hormone receptor-type